KIF23 (kinesin family member 23)
Signalling relations curated in SPIKE. Organism: Homo sapiens.

Upstream: AURKB activates (+) KIF23 by phosphorylation [Marumoto 2005, PMID 15630414]
Interacts with: ARF3 (IP) [PMID 16713569]; YWHAQ (Y2H) [PMID 17145710, 17353931]; SFN [PMID 15778465]; FYCO1 (IP) [PMID 20562859]; YWHAZ [PMID 15161933]; YWHAG (Y2H) [PMID 15324660, 17145710, 17353931]; YWHAB (Y2H) [PMID 15324660, 17145710, 17353931]; BIRC6 (IP) [PMID 18329369]